Organism: Mus spicilegus (Mound-building mouse)

Sub-pathway: AMP from adenine
Step 1 of 1: Adenine phosphoribosyltransferase, gene Aprt, UniProt P47957, EC 2.4.2.7
  AMP + diphosphate = 5-phospho-alpha-D-ribose 1-diphosphate + adenine [RHEA:16609]
  Location: Cytoplasm
  Function: Catalyzes a salvage reaction resulting in the formation of AMP, that is energically less costly than de novo synthesis.
  Evidence for the pathway: by similarity

Pathway: AMP biosynthesis via salvage pathway (purine metabolism) in Mus spicilegus (Mound-building mouse).
